Complex IV
Mus musculus, MitoCarta3.0 (Rath et al. 2021, PMID:33174596)

Parent terms: is a OXPHOS
Child terms with annotated genes: CIV subunits (21); CIV assembly factors (29)

CIV subunits (21):
Cox4i1 Cox4i2 Cox5a Cox5b Cox6a1 Cox6a2 Cox6b1 Cox6b2 Cox6c Cox7a1 Cox7a2 Cox7a2l Cox7b Cox7c Cox8a Cox8b Cox8c Coxfa4 mt-Co1 mt-Co2 mt-Co3

CIV assembly factors (29):
Taco1, Timm21, Cox15, Coa4, Cox14, Sco1, Cox17, Cmc2, Smim20, Cmc1, Sco2, Coa3, Coa8, Pnkd, Cox18, Cox10, Coa7, Higd1a, Coa5, Pet117, Cox20, Cox11, Pet100, Cep89, Cox16,
Cox19, Surf1, Coa6, Tmem177
